Ortholog: Roseolovirus DNA replication helicase
KEGG ortholog K25251
Symbol: U77, HELI
EC: 5.6.2.-

Pathways
  Viral replication (map03240)

Functional classification
  KEGG Orthology (KO) > Brite Hierarchies > Viral protein families > Viral proteins
  Viral proteins > dsDNA viruses > Human herpesvirus 6

References
  Lindquester GJ et al. Restriction endonuclease mapping and molecular cloning of the human herpesvirus 6 variant B strain Z29 genome. Arch Virol 141:367-79 (1996) PMID:8634027
